aristolochic acid I
Canis lupus familiaris, Comparative Toxicogenomics Database, MeSH C000228

Effects on cell and tissue processes:
- aristolochic acid I inhibits the reaction [edelfosine affects cellular calcium ion homeostasis], in Madin Darby Canine Kidney Cells (PMID 10455302)
- aristolochic acid I inhibits the reaction [bisphenol A affects regulation of cytosolic calcium ion concentration], in Madin Darby Canine Kidney Cells (PMID 21770746)
